Regulated entity: MACF1
Type: protein
Organism: Homo sapiens
Identifier: Q9UPN3
Protein name: Microtubule-actin cross-linking factor 1, isoforms 1/2/3/4/5

Curated causal relations that act on it:
- GSK3B (Glycogen synthase kinase-3 beta) down-regulates the activity of MACF1 by phosphorylation at Ser7222 (FRSRGRRsKPSSRAA), Ser7310 (ADPKKSAsRPGSRAG), Ser7322 (RAGSRAGsRASSRRG), Ser7230 (KPSSRAAsPTRSSSS), Ser7318 (RPGSRAGsRAGSRAS), Ser7326 (RAGSRASsRRGSDAS), Ser7234 (RAASPTRsSSSASQS), Ser7314 (KSASRPGsRAGSRAG), Ser7330 (RASSRRGsDASDFDL).
  Evidence (PMID 21295697; Homo sapiens, hair follicle bulge stem cell): We discovered that GSK3β, a kinase inhibited by Wnt signaling, directly phosphorylates ACF7, a > 500 kDa microtubule-actin crosslinking protein abundant in hair follicle stem cells (HF-SCs). We map ACF7's GSK3β sites to the microtubule-binding domain and show that phosphorylation uncouples ACF7 from microtubules.